Sclareol (cpd06079) in ModelSEED biochemistry

formula C20H36O2, charge 0, mass 308.0; SMILES C=CC(C)(O)CC[C@@H]1[C@@]2(C)CCCC(C)(C)[C@@H]2CC[C@@]1(C)O; InChIKey XVULBTBTFGYVRC-HHUCQEJWSA-N

Synonyms: (13R)-Labd-14-ene-8,13-diol; (13R)-Labd-14-ene-8alpha,13-diol; (1R,2R,4aS,8aS)-1-[(3R)-3-hydroxy-3-methylpent-4-en-1-yl]-2,5,5,8a-tetramethyldecahydronaphthalen-2-ol; labd-14-ene-8,13-diol

KEGG C09183; MetaCyc CPD-10110; ChEBI 9053

Formed in:
- 2 H2O + Geranylgeranyl diphosphate => PPi + Sclareol (rxn14096, EC 3.1.7.4)
- H2O + (13E)-8alpha-hydroxylabda-13-en-15-yl diphosphate => PPi + Sclareol (rxn40098, EC 4.2.3.141)